RHEA:73807: GDP + S-adenosyl-L-methionine = N(7)-methyl-GDP + S-adenosyl-L-homocysteine

Left side:
- GDP [GDP(3−)]: CHEBI:58189; formula C10H12N5O11P2, charge -3; SMILES Nc1nc2c(ncn2[C@@H]2O[C@H](COP(=O)([O-])OP(=O)([O-])[O-])[C@@H](O)[C@H]2O)c(=O)[nH]1
- S-adenosyl-L-methionine [S-adenosyl-L-methionine zwitterion]: CHEBI:59789; formula C15H23N6O5S, charge 1; SMILES C[S+](CC[C@H]([NH3+])C(=O)[O-])C[C@H]1O[C@@H](n2cnc3c(N)ncnc32)[C@H](O)[C@@H]1O
Right side:
- N(7)-methyl-GDP [7-methylguanosine 5'-diphosphate(2−)]: CHEBI:63714; formula C11H15N5O11P2, charge -2; SMILES C[n+]1cn([C@@H]2O[C@H](COP(=O)([O-])OP(=O)([O-])[O-])[C@@H](O)[C@H]2O)c2nc(N)[nH]c(=O)c21
- S-adenosyl-L-homocysteine [S-adenosyl-L-homocysteine zwitterion]: CHEBI:57856; formula C14H20N6O5S, charge 0; SMILES Nc1ncnc2c1ncn2[C@@H]1O[C@H](CSCC[C@H]([NH3+])C(=O)[O-])[C@@H](O)[C@H]1O
Reaction SMILES (left to right): NC1=NC2=C(N=CN2[C@@H]2O[C@H](COP(=O)([O-])OP(=O)([O-])[O-])[C@@H](O)[C@H]2O)C(=O)N1.C[S+](CC[C@H]([NH3+])C(=O)[O-])C[C@H]1O[C@@H](N2C=NC3=C2N=CN=C3N)[C@H](O)[C@@H]1O>>C[N+]1=CN([C@@H]2O[C@H](COP(=O)([O-])OP(=O)([O-])[O-])[C@@H](O)[C@H]2O)C2=C1C(=O)NC(N)=N2.NC1=NC=NC2=C1N=CN2[C@@H]1O[C@H](CSCC[C@H]([NH3+])C(=O)[O-])[C@@H](O)[C@H]1O
Status: approved, chemically balanced.

Literature: PMID:35268608
